Tretinoin
Canis lupus familiaris, Comparative Toxicogenomics Database, MeSH D014212

Tretinoin results in increased expression of mRNA:
- CLDN1, CLDN4, OCLN, TJP1 (PMID 17035595)
- NOS3 (PMID 17267746)

Tretinoin results in increased expression of protein:
- CLDN1, CLDN4, OCLN, TJP1 (PMID 17035595)
- NOS3 (PMID 17267746)

Tretinoin results in increased activity of protein:
- CASP3 (PMID 16953078)

Interactions in context:
- CYP26A1 protein inhibits the reaction [Tretinoin results in increased expression of CLDN1 mRNA] (PMID 17035595)
- CYP26A1 protein inhibits the reaction [Tretinoin results in increased expression of CLDN4 mRNA] (PMID 17035595)
- CYP26A1 protein inhibits the reaction [Tretinoin results in increased expression of OCLN mRNA] (PMID 17035595)
- CYP26A1 protein inhibits the reaction [Tretinoin results in increased expression of TJP1 mRNA] (PMID 17035595)
- CYP26A1 protein results in increased degradation of Tretinoin (PMID 17035595)

Effects on cell and tissue processes:
- [Tretinoin results in increased susceptibility to Acetylcholine] which results in increased vasodilation, in Coronary Vessels (PMID 17267746)
